[alpha-D-Man-(1->6)]60-(Man9GlcNAc2-[protein] (cpd45075) in ModelSEED biochemistry

formula C158H262N4O127R3, charge 1; SMILES *[NH2+][C@@H](CC(=O)NC1O[C@H](CO)[C@@H](O[C@@H]2O[C@H](CO)[C@@H](O[C@@H]3O[C@H](CO[C@H]4O[C@H](CO[C@H]5O[C@H](CO)[C@@H](O)[C@H](O)[C@@H]5O[C@H]5O[C@H](CO)[C@@H](O)[C@H](O)[C@@H]5O)[C@@H](O)[C@H](O[C@H]5O[C@H](CO[C@H]6O[C@H](CO[C@H]7O[C@H](CO[C@H]8O[C@H](CO[C@H]9O[C@H](CO[C@H]%10O[C@H](CO[C@H]%11O[C@H](CO[C@H]%12O[C@H](CO[C@H]%13O[C@H](CO[C@H]%14O[C@H](CO[C@H]%15O[C@H](CO[C@H]%16O[C@H](CO[C@H]%17O[C@H](CO[C@H]%18O[C@H](CO[C@H]%19O[C@H](CO*)[C@@H](O)[C@H](O)[C@@H]%19O)[C@@H](O)[C@H](O)[C@@H]%18O)[C@@H](O)[C@H](O)[C@@H]%17O)[C@@H](O)[C@H](O)[C@@H]%16O)[C@@H](O)[C@H](O)[C@@H]%15O)[C@@H](O)[C@H](O)[C@@H]%14O)[C@@H](O)[C@H](O)[C@@H]%13O)[C@@H](O)[C@H](O)[C@@H]%12O)[C@@H](O)[C@H](O)[C@@H]%11O)[C@@H](O)[C@H](O)[C@@H]%10O)[C@@H](O)[C@H](O)[C@@H]9O)[C@@H](O)[C@H](O)[C@@H]8O)[C@@H](O)[C@H](O)[C@@H]7O)[C@@H](O)[C@H](O)[C@@H]6O)[C@@H](O)[C@H](O)[C@@H]5O)[C@@H]4O)[C@@H](O)[C@H](O[C@H]4O[C@H](CO[C@H]5O[C@H](CO)[C@@H](O)[C@H](O)[C@@H]5O)[C@@H](O)[C@H](O)[C@@H]4O[C@H]4O[C@H](CO)[C@@H](O)[C@H](O)[C@@H]4O[C@H]4O[C@H](CO)[C@@H](O)[C@H](O)[C@@H]4O)[C@@H]3O)[C@H](O)[C@H]2NC(C)=O)[C@H](O)[C@H]1NC(C)=O)C(*)=O

MetaCyc 60xMan-16-Man8GlcNAc2-proteins

Formed in:
- 45 GDP-mannose + [alpha-D-Man-(1->6)]10-(Man9GlcNAc2-[protein] <=> 45 GDP + 45 H+ + [alpha-D-Man-(1->6)]60-(Man9GlcNAc2-[protein] (rxn59848)
Consumed in:
- GDP-mannose + [alpha-D-Man-(1->6)]60-(Man9GlcNAc2-[protein] <=> GDP + H+ + {[alpha-D-Man-(1->2)]-alpha-D-Man-(1->6)}60-(Man9GlcNAc2-[protein] (rxn60619)